ORA1 (SGD:S000004839)
Organism: Saccharomyces cerevisiae S288C
Type: Gene Ontology causal activity model

Annotated activities:
- ORA1 has carbonyl reductase (NADPH) activity [direct assay: PMID 18630881]
- ORA1 has oxidoreductase activity [direct assay: PMID 17962934]
- ORA1 has serine 3-dehydrogenase activity [direct assay: PMID 12535615]
Other statements:
- ORA1 (located in nucleus) [high throughput direct assay: PMID 14562095]